Organism: Rattus norvegicus
Source: CORUM 5.0

Subunits:
1. Kcna1
2. Kcna2

Complex: Kcna1-Kcna2 complex